dTDP-6-deoxy-alpha-D-allose:5-O-beta-D-mycaminosyltylonolide 23-O-6-deoxy-beta-D-allosyltransferase
KEGG reaction R06451

Equation:
5-O-beta-D-Mycaminosyltylonolide + dTDP-6-deoxy-D-allose <=> Demethyllactenocin + dTDP

Compounds:
  dTDP (C00363, C10H16N2O11P2)
  dTDP-6-deoxy-D-allose (C11912, C16H26N2O15P2)
  5-O-beta-D-Mycaminosyltylonolide (C12002, C31H51NO10)
  Demethyllactenocin (C12003, C37H61NO14)

Substrate-product pairs:
  dTDP / dTDP-6-deoxy-D-allose (RC00005)
  5-O-beta-D-Mycaminosyltylonolide / Demethyllactenocin (RC00059)

Pathways:
  Biosynthesis of 12-, 14- and 16-membered macrolides (map00522)
  Metabolic pathways (map01100)
  Biosynthesis of secondary metabolites (map01110)

Modules:
  Tylosin biosynthesis, methylmalonyl-CoA + malonyl-CoA => tylactone => tylosin (M00773)

Enzymes:
  O-mycaminosyltylonolide 6-deoxyallosyltransferase (EC 2.4.1.317)

Orthologs:
  O-mycaminosyltylonolide 6-deoxyallosyltransferase (tylN, K15993)

Cross-references:
  RHEA: 15360
